afuresertib
Homo sapiens, Comparative Toxicogenomics Database, MeSH C000593263

Afuresertib results in increased expression of mRNA:
- ABCC3, ABTB1, ACAT2, ACLY, ACSF2, ACSL5, ACSS2, ADAMTS10, ADAMTS13, AKR1B15, AKR1C1, AKR1C3, ALDH3B1, ALDH6A1, ALDOC, ANG, ANXA9, ARHGAP27, ATOSA, ATP6V1G2, BBC3, BBS2, BEST4, BFSP1, BMF, BORCS6, C1R, C1S, CA11, CACNG6, CALCOCO1, CARD16, CARD17P, CASP1, CATSPER1, CBLN3, CCDC18-AS1, CDK19, CDKN1C, CEACAM1, CFAP57, CITED4, CLIC3, CLIP3, CPAMD8, CPE, CREBRF, CRTC1, CTF1, CTSF, CTSH, CTSK, CTSO, CUL7, CYB5D2, CYP1B1, DBP, DHRS3, DLX4, DMTN, DNAAF11, DUSP6, ECH1, ERG28, EXD3, FADS2, FAM117A, FAM167A, FBLN1, FBXO2, FBXO27, FBXO32, FDFT1, FDPS, FDPSP2, FER1L4, GBP2, GBP4, GBP5, GOLGB1, GPNMB, GRN, GSTZ1, HAPLN3, HBP1, HDAC5, HDHD5-AS1, HERC5, HEXD, H2AC6, HMGCL, HMGCR, HMGCS1, HOOK2, HPSE, HRK, HSD17B7, HSD17B8, HTR2B, ICA1, IDI1, IFIT2, IFIT3, IFT140, ING4, INSR, IQSEC2, IRS2, ITGB4, JMY, JUP, KIT, KLHL24, KLHL35, KRT86, LETMD1, LINC02076, LIPH, LLGL2, LMNTD2, LPIN1, LRP1, LRRC56, LRRC75B, LSS, LYRM9, MDGA1, MINDY1, MMAB, MSMO1, MST1, MT1X, MTHFR, MVD, MXD4, NDRG4, NEU1, NUPR1, OCEL1, OPLAH, PACS2, PAOX, PAPPA, PCK2, PCMTD2, PCNX2, PCSK4, PCYT2, PDCD4, PDE5A (PMID 28960945)
- PDK2, PGPEP1, PI4K2A, PIGZ, PINK1, PLCD1, PLSCR4, PNPLA2, PNPLA7, PNRC1, POLD4, PPARA, PPP1R3B, PRR36, PRSS8, PRUNE2, PRXL2A, PSG3, RAB26, PLAAT4, RASA4, RIBC1, RIMBP3, RPS6KA2, RTP4, S1PR4, SCG5, SH3PXD2A, SH3YL1, SLC13A3, SLC16A5, SLC27A1, SLC29A3, SLC35E2A, SMIM1, SMIM14, SMPDL3A, SNAI3-AS1, SNX29, SPACA9, SPON2, ST8SIA1, STAT2, STING1, STON1, SULT1A2, TAMALIN, TCEA2, TDRKH, THBS3, TM7SF2, TMEM150A, TMEM170B, TNFRSF14, TNXB, TPP1, TRAPPC6A, TRIM4, TSC22D3, TSPAN10, TSPAN8, TTLL1, WBP1, WDR45, WIPI1, YPEL3, YPEL5, ZCCHC24, ZNF425, ZNF581, ZNF862, ZSWIM4 (PMID 28960945)

Afuresertib results in decreased expression of mRNA:
- ABCA1, AEN, ANKRD22, ANLN, ASF1B, ATAD2, ATAD3A, ATAD3B, AUNIP, BARD1, BCCIP, BEND3, BHMT, BLM, BORCS8, BRIX1, CAPN15, CCNA2, CCNE2, CDC20, CDC25A, CDC45, CDC7, CDCA2, CDCA7, CDCA8, CDK1, CDK2, CENPK, CENPL, CENPO, CEP55, CES4A, CHAC2, CHAF1B, CHRNA5, CLSPN, CMC2, CTPS1, DAW1, DDIAS, DDX21, DHFR, DIAPH3, DNASE1, DONSON, DSCC1, DTL, E2F1, EIF2B3, EIF4E, ERCC6L, ESCO2, EXO1, FAM111B, SACK1D, FARSB, FBXO5, FEN1, FGF1, FIRRM, GABPB1, GINS1, GINS2, GINS4, GPATCH4, H1-3, H1-5, H2AC16, H2AC17, H2AC20, H3C1, H3C11, H3C12, H3C2, H3C7, H3C8, H4C4, HAUS2, HELLS, HNRNPAB, HSPA4L, IGFBP3, INF2, JADE1, KCNH5, KIF20B, KIF23, KRTAP19-5, LETM1, LMNB2, LRRC42, LYAR, MAD2L1, MCM10, MCM4, MCM6, MELK, MICAL3, MIX23, MMS22L, MRTO4, MTFR2, NCAPG, NOC3L, NOL11, NOLC1, NOP16, ODC1, ORC1, ORC6, PARPBP, PBK, PDSS1, PDXP, PIGW, PKMYT1, PLA2G4A, PLAA, PLK4, PNO1, PNPT1, POLA2, POLE2, POLQ, POLR3G, POLR3K, POP1, PPID, PSMC3IP, PTX3, RAD18, RAD51, RAD51AP1, RAD54B, RAD54L, RELT, RFC3, RGS4, RIBC2, RRM2, RRP15, RRP7A, SCAF11, SCLY, SERPINE1, SGO1, SHCBP1, SKP2, SLC19A1 (PMID 28960945)
- SLC25A10, SLC29A1, SLC39A10, SNHG7, SNRNP40, SPC25, SRSF7, SSX2IP, TEDC2, TES, TEX30, TFAM, TIMM21, TIMM8A, TIPIN, TMEM138, TMEM201, TMPO, TOMM40, TRIM46, TRIP13, UCK2, UHRF1, URB2, VRK1, WDHD1, WDR62, WDR77, XRCC2, XRCC3, ZNF316, ZWILCH, ZWINT (PMID 28960945)

Afuresertib results in decreased phosphorylation of protein:
- CDK2, FOXO1, GSK3B, MTOR, RPS6KB1, YAP1 (PMID 28960945)
- AKT1 (PMID 31445927)

Afuresertib results in increased expression of protein:
- BAX, BCL2L11, CDKN1A (PMID 28960945)

Afuresertib results in increased activity of protein:
- CASP3, CASP7 (PMID 28960945)

Afuresertib results in increased phosphorylation of protein:
- AKT1 (PMID 28960945)

Afuresertib results in decreased expression of protein:
- CDK4 (PMID 28960945)

Afuresertib affects the susceptibility to protein:
- FAS (PMID 31445927)

Afuresertib results in increased susceptibility to protein:
- TNF (PMID 31445927)

Interactions in context:
- [afuresertib co-treated with pomalidomide co-treated with Dexamethasone] results in increased cleavage of CASP3 protein (PMID 29928335)
- [afuresertib co-treated with pomalidomide co-treated with Dexamethasone] results in increased cleavage of CASP8 protein (PMID 29928335)
- [pomalidomide co-treated with Dexamethasone co-treated with afuresertib] results in increased expression of CRBN protein (PMID 29928335)
- afuresertib promotes the reaction [[pomalidomide co-treated with Dexamethasone] results in decreased phosphorylation of EIF4EBP1 protein] (PMID 29928335)
- afuresertib affects the reaction [[pomalidomide co-treated with Dexamethasone] affects the phosphorylation of FOXO1 protein] (PMID 29928335)
- afuresertib promotes the reaction [[pomalidomide co-treated with Dexamethasone] results in decreased expression of IKZF1 protein] (PMID 29928335)
- afuresertib promotes the reaction [[pomalidomide co-treated with Dexamethasone] results in decreased expression of IKZF3 protein] (PMID 29928335)
- [pomalidomide co-treated with Dexamethasone co-treated with afuresertib] results in decreased expression of IRF4 protein (PMID 29928335)

Effects on cell and tissue processes:
- [afuresertib co-treated with pomalidomide co-treated with Dexamethasone] results in increased apoptotic process, in Blood, Cell Line, Tumor (PMID 29928335)
- afuresertib promotes the reaction [Pemetrexed results in increased apoptotic process], in Epithelium, Cell Line, Tumor (PMID 28960945)
- afuresertib results in increased apoptotic process, in Epithelium, Cell Line, Tumor (PMID 28960945)
- Pemetrexed promotes the reaction [afuresertib results in increased apoptotic process], in Epithelium, Cell Line, Tumor (PMID 28960945)
- [afuresertib affects the susceptibility to FAS protein] which affects cellular metabolic process, in Hep G2 Cells (PMID 31445927)
- afuresertib promotes the reaction [Cisplatin results in decreased cellular metabolic process], in Epithelium, Cell Line, Tumor (PMID 28960945)
- afuresertib promotes the reaction [[pomalidomide co-treated with Dexamethasone] results in decreased cellular metabolic process], in Blood, Cell Line, Tumor (PMID 29928335)
- afuresertib results in decreased cellular metabolic process, in Blood, Cell Line, Tumor (PMID 29928335)
- afuresertib results in decreased cellular metabolic process, in Epithelium, Cell Line, Tumor (PMID 28960945)
- [afuresertib results in increased susceptibility to TNF protein] which results in decreased cellular metabolic process, in Hep G2 Cells (PMID 31445927)
- Cisplatin promotes the reaction [afuresertib results in decreased cellular metabolic process], in Epithelium, Cell Line, Tumor (PMID 28960945)
- [Lenalidomide co-treated with Dexamethasone] promotes the reaction [afuresertib results in decreased cellular metabolic process], in Blood, Cell Line, Tumor (PMID 29928335)
- [pomalidomide co-treated with Dexamethasone] promotes the reaction [afuresertib results in decreased cellular metabolic process], in Blood, Cell Line, Tumor (PMID 29928335)
- [afuresertib results in increased negative regulation of mitotic cell cycle] which results in increased G0 to G1 transition, in Epithelium, Cell Line, Tumor (PMID 28960945)
- [afuresertib results in increased negative regulation of mitotic cell cycle] which results in decreased G2/M transition of mitotic cell cycle, in Epithelium, Cell Line, Tumor (PMID 28960945)
- [afuresertib results in increased negative regulation of mitotic cell cycle] which results in increased mitotic G1 phase, in Epithelium, Cell Line, Tumor (PMID 28960945)
- [afuresertib results in increased negative regulation of mitotic cell cycle] which results in decreased mitotic S phase, in Epithelium, Cell Line, Tumor (PMID 28960945)
- afuresertib results in increased negative regulation of mitotic cell cycle, in Epithelium, Cell Line, Tumor (PMID 28960945)
- afuresertib results in decreased wound healing, spreading of cells, in Epithelium, Cell Line, Tumor (PMID 28960945)
